Casini2022 - genome scale metabolic model (iMTD22IC) of Methanothermobacter thermautotrophicus Delta H (BioModels MODEL2211290001): Sugar Biosynthesis (dTDP-L-rhamnose biosynthesis)
Organism: Methanothermobacter thermautotrophicus str. Delta H
4 reactions and 5 genes.

1. Glucose-1-phosphate thymidylyltransferase (G1PTT), EC 2.7.7.24
   dTTP, Deoxythymidine triphosphate, Deoxythymidine 5'-triphosphate, TTP + D-Glucose 1-phosphate, alpha-D-glucopyranose 1-phosphate <=> dTDP-D-glucose, dTDP-?-D-glucose + Diphosphate  (cytosol)
   Genes: ISG35_08595

2. dTDP-glucose 4,6-dehydratase (TDPGDH), EC 4.2.1.46
   dTDP-D-glucose, dTDP-?-D-glucose => dTDP-4-dehydro-6-deoxy-?-D-glucopyranose, DTDP-4-dehydro-6-deoxy-D-glucose + H2O  (cytosol)
   Genes: ISG35_08585 or ISG35_01720

3. RmlC: dTDP-4-dehydrorhamnose 3,5-epimerase (TDPDRE), EC 5.1.3.13
   dTDP-4-dehydro-6-deoxy-?-D-glucopyranose, DTDP-4-dehydro-6-deoxy-D-glucose <=> DTDP-4-dehydro-6-deoxy-L-mannose, dTDP-4-dehydro-beta-L-rhamnose  (cytosol)
   Genes: ISG35_08590

4. dTDP-4-dehydrorhamnose reductase (TDPDRR), EC 1.1.1.133
   DTDP-4-dehydro-6-deoxy-L-mannose, dTDP-4-dehydro-beta-L-rhamnose + Intracellular proton, H+_c + NADPH <=> dTDP-beta-L-rhamnose, DTDP-L-rhamnose + NADP+, coenzyme II  (cytosol)
   Genes: ISG35_08600

Genes: ISG35_08595, ISG35_08585, ISG35_01720, ISG35_08590, ISG35_08600